THI3, branched-chain-2-oxoacid decarboxylase THI3 (Saccharomyces cerevisiae S288c)
============================================================

Lipid-related gene in the LIPID MAPS Proteome Database (LMP007189). Gene ID 851479. UniProt Q07471.

Synonyms: KID1
EC Number: 4.1.1.-
Catalytic Activity: A 2-oxo acid = an aldehyde + CO(2).
Cofactor: Name=Mg(2+); Xref=ChEBI:CHEBI:18420; Evidence={ECO:0000250}; Note=Binds 1 Mg(2+) per subunit. {ECO:0000250};
Cofactor: Name=Mg(2+); Xref=ChEBI:CHEBI:18420; Evidence= ; Note=Binds 1 Mg(2+) per subunit. ;
Cofactor: Name=thiamine diphosphate; Xref=ChEBI:CHEBI:58937; Evidence={ECO:0000250}; Note=Binds 1 thiamine pyrophosphate per subunit. {ECO:0000250};
Cofactor: Name=thiamine diphosphate; Xref=ChEBI:CHEBI:58937; Evidence= ; Note=Binds 1 thiamine pyrophosphate per subunit. ;
Function: One of five 2-oxo acid decarboxylases (PDC1, PDC5, PDC6, ARO10, and THI3) involved in amino acid catabolism. The enzyme catalyzes the decarboxylation of amino acids, which, in a first step, have been transaminated to the corresponding 2-oxo acids (alpha-keto-acids). In a third step, the resulting aldehydes are reduced to alcohols, collectively referred to as fusel oils or alcohols. Its preferred substrates are the transaminated amino acids leucine and isoleucine, whereas valine, aromatic amino acids, and pyruvate are no substrates. In analogy to the pyruvate decarboxylases the enzyme may in a side-reaction catalyze condensation (or carboligation) reactions leading to the formation of 2-hydroxy ketone, collectively called acyloins. The enzyme is also positively regulating the thiamine metabolism by a molecular mechanism that may involve thiamine concentration sensing and signal transmission. {ECO:0000269 PubMed:10753893, ECO:0000269 PubMed:12499363, ECO:0000269 PubMed:12902239, ECO:0000269 PubMed:1624458, ECO:0000269 PubMed:9341119, ECO:0000269 PubMed:9748245}.
Pathway: Amino-acid degradation; Ehrlich pathway.
Similarity: Belongs to the TPP enzyme family
Similarity: Belongs to the TPP enzyme family. {ECO:0000305}.
Subcellular Location: Nucleus .
Subcellular Location: Nucleus {ECO:0000269 PubMed:14562095}.
KEGG pathways: Biosynthesis of secondary metabolites; Glycolysis / Gluconeogenesis; Metabolic pathways
BioCyc pathways: 3-methylbutanol biosynthesis; isoleucine degradation; isoleucine degradation II; leucine degradation; leucine degradation III
GO function: lyase activity (IEA); magnesium ion binding (IEA); RNA polymerase II activating transcription factor binding (IPI); thiamine pyrophosphate binding (IEA)
GO process: amino acid catabolic process via Ehrlich pathway (IEA); branched-chain amino acid catabolic process (IEA); positive regulation of thiamine biosynthetic process (IMP); positive regulation of transcription from RNA polymerase II promoter (IMP)
GO component: nucleus (IDA)
Domains: DHS-like NAD/FAD-binding domain; Thiamin diphosphate-binding fold; Thiamine pyrophosphate (TPP)-dependent enzyme; Thiamine pyrophosphate enzyme, C-terminal TPP-binding; Thiamine pyrophosphate enzyme, N-terminal TPP-binding domain; Thiamine pyrophosphate enzyme, central domain